Organism: Homo sapiens
Category: Metabolic

Summary
Metabolites of Troleandomycin are predicted with biotransformer.

Proteins
Cytochrome P450 3A4 (CYP3A4, P08684)

Compounds and other labels in the diagram
Liver; Troleandomycin

References
PMID 35536252, PMID 11181494, PMID 3460094, PMID 3267210

Pathway: Troleandomycin Predicted Metabolism Pathway (SMP0174819, PW176501)